RNF208
Type: protein
Organism: Homo sapiens
Identifier: Q9H0X6
Protein name: RING finger protein 208

Curated causal relations that act on it:
1. ESRRA (Steroid hormone receptor ERR1) increases the expression of RNF208 by transcriptional regulation.
  Evidence (PMID 31862882; Homo sapiens, MCF-7 cell): Furthermore, RNF208 was induced by 17β-estradiol (E2) treatment in an estrogen receptor alpha (ΕRα)-dependent manner
2. Ub:E2 (complex: E2 conjugating enzyme, Ubiquitin) up-regulates the activity of RNF208 by ubiquitination.
  Evidence (PMID 34199813; Homo sapiens): The ubiquitination process is mediated sequentially by three classes of enzymes consisting of a Ub-activating enzyme E1, a Ub-conjugating enzyme E2, and a Ub ligase E3. Ub is first activated by E1 in an adenosine 5′-triphosphate (ATP)-dependent manner t